# FixK regulon

Organism: Caulobacter segnis ATCC 21756
Source: RegPrecise 3
Regulator type: Transcription factor
Regulation mode: activator (repressor)
Size: 23 genes in 7 operons
Method: comparative genomics reconstruction; positions are relative to the first gene's start codon

Regulated operons:
- cydA-cydB-cydX. Site: TCCTTGATCACGATCAAGGC at -92 (score 5.8). Genes: cydA (Cseg_3605): Cytochrome d ubiquinol oxidase subunit I (EC 1.10.3.-); cydB (Cseg_3604): Cytochrome d ubiquinol oxidase subunit II (EC 1.10.3.-); cydX (Cseg_3603): CydX protein, presumably involved in maturation of CydAB complex.
- hemN. Site: GGATTGATCCAAATCACGGC at -65 (score 4.7). Genes: hemN (Cseg_1891): Coproporphyrinogen III oxidase, oxygen-independent (EC 1.3.99.22).
- ctaC-ctaD-ctaB-ctaX-ctaG-ctaE. Sites: ACATTGATCATCGTCAAATC at -45 (score 4.2); GCCGTGAGGGATATGAAGGC at -12 (score 4.9). Genes: ctaC (Cseg_0283): Cytochrome c oxidase polypeptide II (EC 1.9.3.1); ctaD (Cseg_0284): Cytochrome c oxidase polypeptide I (EC 1.9.3.1); ctaB (Cseg_0285): Heme O synthase, protoheme IX farnesyltransferase (EC 2.5.1.-) COX10-CtaB; ctaX (Cseg_0286): Hypothetical protein in cta-cyo gene cluster; ctaG (Cseg_0287): Cytochrome oxidase biogenesis protein Cox11-CtaG, copper delivery to Cox1; ctaE (Cseg_0288): Cytochrome c oxidase polypeptide III (EC 1.9.3.1).
- ccoN-ccoO-ccoQ-ccoP-ccoG-ccoH-ccoI-ccoS. Site: GCTTTGAGACAGATCAAAGC at -75 (score 5.7). Genes: ccoN (Cseg_1883): Cytochrome c oxidase subunit CcoN (EC 1.9.3.1); ccoO (Cseg_1884): Cytochrome c oxidase subunit CcoO (EC 1.9.3.1); ccoQ (Cseg_1885): Cytochrome c oxidase subunit CcoQ (EC 1.9.3.1); ccoP (Cseg_1886): Cytochrome c oxidase subunit CcoP (EC 1.9.3.1); ccoG (Cseg_1887): Type cbb3 cytochrome oxidase biogenesis protein CcoG, involved in Cu oxidation; ccoH (Cseg_1888): Type cbb3 cytochrome oxidase biogenesis protein CcoH; ccoI (Cseg_1889): Type cbb3 cytochrome oxidase biogenesis protein CcoI; Copper-translocating P-type ATPase (EC 3.6.3.4); ccoS (Cseg_1890): Type cbb3 cytochrome oxidase biogenesis protein CcoS, involved in heme b insertion.
- fixK. Site: ACTTTGATCCCGGTCAAAAC at -139 (score 5.2). Genes: fixK (Cseg_3612): Nitrogen fixation and oxygen response transcriptional regulator FixK, Crp family.
- fixL-fixJ. Site: GCCTTGACCTGCCTCAAACG at -64 (score 4.9). Genes: fixL (Cseg_3609): Two-component oxygen-sensor histidine kinase FixL; fixJ (Cseg_3610): Nitrogen fixation and oxygen response transcriptional regulator FixJ, LuxR family.
- cydD-cydC. Site: GCCTTGATCGTGATCAAGGA at -50 (score 5.8). Genes: cydD (Cseg_3606): ATP-binding/permease protein CydD; cydC (Cseg_3607): ATP-binding/permease protein CydC.

Biological process: Oxidative stress response; Nitrogen fixation
Effector: Oxygen
Regulator family: CRP
Regulator locus tag: Cseg_3612
Regulog: FixK - Caulobacterales
